# Ilf2-Ilf3-Khdrbs1-Ncoa5-Ppp1a-Rbmx-Ylpm1 complex

Organism: Rattus norvegicus
Source: CORUM
Cell line: Liver
Purification: coimmunoprecipitation
Reference: PMID 17890166

Subunits (7):
- Ilf2 (interleukin enhancer binding factor 2): Interleukin enhancer-binding factor 2
- Ilf3 (interleukin enhancer binding factor 3): Interleukin enhancer-binding factor 3
- Khdrbs1 (KH RNA binding domain containing, signal transduction associated 1): KH domain-containing, RNA-binding, signal transduction-associated protein 1
- Ncoa5 (nuclear receptor coactivator 5): Nuclear receptor coactivator 5
- Ppp1ca (protein phosphatase 1 catalytic subunit alpha): Serine/threonine-protein phosphatase PP1-alpha catalytic subunit
- Rbmx (RNA binding motif protein, X-linked): RNA-binding motif protein, X chromosome
- Ylpm1 (YLP motif containing 1): YLP motif-containing protein 1

Synonyms: Zap3-Sam68-Cia-Nf110-Nf45-Hnrnp-g complex
